Isopentenyl diphosphate biosynthesis via DXP pathway in Pseudomonas fluorescens (strain ATCC BAA-477 / NRRL B-23932 / Pf-5)

Class: Isoprenoid biosynthesis

Sub-pathway: isopentenyl diphosphate from 1-deoxy-D-xylulose 5-phosphate
Step 1 of 6: 1-deoxy-D-xylulose 5-phosphate reductoisomerase, gene dxr (PFL_1182), UniProt Q4KHH0, EC 1.1.1.267
  1-deoxy-D-xylulose 5-phosphate + NADPH + H(+) => 2-C-methyl-D-erythritol 4-phosphate + NADP(+) [RHEA:13717]
  Cofactors: Mg(2+), Mn(2+)
  Function: Catalyzes the NADPH-dependent rearrangement and reduction of 1-deoxy-D-xylulose-5-phosphate (DXP) to 2-C-methyl-D-erythritol 4-phosphate (MEP).
  Evidence for the pathway: by sequence model
Step 2 of 6: 2-C-methyl-D-erythritol 4-phosphate cytidylyltransferase, gene ispD (PFL_1198), UniProt Q4KHF4, EC 2.7.7.60
  2-C-methyl-D-erythritol 4-phosphate + CTP + H(+) = 4-CDP-2-C-methyl-D-erythritol + diphosphate [RHEA:13429]
  Function: Catalyzes the formation of 4-diphosphocytidyl-2-C-methyl-D-erythritol from CTP and 2-C-methyl-D-erythritol 4-phosphate (MEP).
  Evidence for the pathway: by sequence model
Step 3 of 6: 4-diphosphocytidyl-2-C-methyl-D-erythritol kinase, gene ispE (PFL_5163), UniProt Q4K691, EC 2.7.1.148
  4-CDP-2-C-methyl-D-erythritol + ATP = 4-CDP-2-C-methyl-D-erythritol 2-phosphate + ADP + H(+) [RHEA:18437]
  Evidence for the pathway: by sequence model
Step 4 of 6: 2-C-methyl-D-erythritol 2,4-cyclodiphosphate synthase, gene ispF (PFL_1202), UniProt Q4KHF0, EC 4.6.1.12
  4-CDP-2-C-methyl-D-erythritol 2-phosphate = 2-C-methyl-D-erythritol 2,4-cyclic diphosphate + CMP [RHEA:23864]
  Cofactors: a divalent metal cation
  Evidence for the pathway: by sequence model
Step 5 of 6: 4-hydroxy-3-methylbut-2-en-1-yl diphosphate synthase (flavodoxin), gene ispG (PFL_4954), UniProt Q4K6U9, EC 1.17.7.3
  (2E)-4-hydroxy-3-methylbut-2-enyl diphosphate + oxidized [flavodoxin] + H2O + 2 H(+) = 2-C-methyl-D-erythritol 2,4-cyclic diphosphate + reduced [flavodoxin] [RHEA:43604]
  Cofactors: [4Fe-4S] cluster
  Function: Converts 2C-methyl-D-erythritol 2,4-cyclodiphosphate (ME-2,4cPP) into 1-hydroxy-2-methyl-2-(E)-butenyl 4-diphosphate.
  Evidence for the pathway: by sequence model
Step 6 of 6: 4-hydroxy-3-methylbut-2-enyl diphosphate reductase, gene ispH (PFL_5318), UniProt Q4K5U7, EC 1.17.7.4
  isopentenyl diphosphate + 2 oxidized [2Fe-2S]-[ferredoxin] + H2O = (2E)-4-hydroxy-3-methylbut-2-enyl diphosphate + 2 reduced [2Fe-2S]-[ferredoxin] + 2 H(+) [RHEA:24488]
  dimethylallyl diphosphate + 2 oxidized [2Fe-2S]-[ferredoxin] + H2O = (2E)-4-hydroxy-3-methylbut-2-enyl diphosphate + 2 reduced [2Fe-2S]-[ferredoxin] + 2 H(+) [RHEA:24825]
  Cofactors: [4Fe-4S] cluster
  Evidence for the pathway: by sequence model
